Hemagglutinin-neuraminidase (gene HN, UniProt P25466, HMDBP14344)

Organism: Human parainfluenza virus 2 (strain Toshiba)
EC: 3.2.1.18
Specific function: Attaches the virus to sialic acid-containing cell receptors and thereby initiating infection. Binding of HN protein to the receptor induces a conformational change that allows the F protein to trigger virion/cell membranes fusion (By similarity).Neuraminidase activity ensures the efficient spread of the virus by dissociating the mature virions from the neuraminic acid containing glycoproteins.
Domains: HN (PF00423)

Gene Ontology:
Biological process: virion attachment to host cell; viral entry into host cell
Cellular component: virion membrane; host cell plasma membrane; viral envelope; integral to membrane
Molecular function: exo-alpha-(2->3)-sialidase activity; exo-alpha-(2->6)-sialidase activity; exo-alpha-(2->8)-sialidase activity; host cell surface receptor binding

References:
PMID 2152995